Organism: Burkholderia
Source: RegPrecise 3
Regulator type: Transcription factor
Genomes: Burkholderia xenovorans LB400 (9 genes); Burkholderia cepacia AMMD (5 genes); Burkholderia phymatum STM815 (9 genes); Burkholderia sp. 383 (8 genes)
Most common sites: ACTGTTGACAAT, GTTGTTGGCAAT, ATTGCCAACAAC, ATTGTCAACAAT, ATTGTTGACAAT, GTTGTCGGCAAT

Regulated gene orthologs, most conserved first:
- phnR2 (2-aminoethylphosphonate uptake and metabolism regulator, GntR family): 4 of 4 genomes (Bxe_B1871, Bamb_3197, Bphy_5069, Bcep18194_A6499)
- phnS2 (2-aminoethylphosphonate ABC transporter, periplasmic binding component (TC 3.A.1.9.1)): 2 of 4 genomes (Bxe_B1875, Bphy_5065)
- phnT2 (2-aminoethylphosphonate ABC transporter, ATP-binding protein (TC 3.A.1.9.1)): 2 of 4 genomes (Bxe_B1874, Bphy_5066)
- phnU2 (2-aminoethylphosphonate ABC transporter, permease protein I (TC 3.A.1.9.1)): 2 of 4 genomes (Bxe_B1873, Bphy_5067)
- phnV (2-aminoethylphosphonate ABC transporter, permease protein II (TC 3.A.1.9.1)): 2 of 4 genomes (Bxe_B1872, Bphy_5068)
- phnA2 (Phosphonoacetate hydrolase (EC 3.11.1.2)): 2 of 4 genomes (Bxe_B1870, Bphy_5070)
- gap (putative NADP-dependentglyceraldehyde-3- phosphate dehydrogenase): 2 of 4 genomes (Bxe_B1869, Bphy_5071)
- COG4341 (HD phosphohydrolase-like protein): 2 of 4 genomes (Bxe_B1868, Bphy_5072)
- Bamb_3195 (2-aminoethylphosphonate:pyruvate aminotransferase (EC 2.6.1.37)): 2 of 4 genomes (Bamb_3195, Bcep18194_A6497)
- Bamb_3196 (FAD dependent oxidoreductase): 2 of 4 genomes (Bamb_3196, Bcep18194_A6498)
- phnA (Phosphonoacetate hydrolase (EC 3.11.1.2)): 2 of 4 genomes (Bamb_3194, Bcep18194_A6493)
- Bamb_3193 (NAD-dependent aldehyde dehydrogenases): 2 of 4 genomes (Bamb_3193, Bcep18194_A6492)
- Bcep18194_A6494 (2-aminoethylphosphonate ABC transporter, periplasmic component): 1 of 4 genomes (Bcep18194_A6494)
- Bcep18194_A6495 (2-aminoethylphosphonate ABC transporter, ATP-binding protein): 1 of 4 genomes (Bcep18194_A6495)
- Bcep18194_A6496 (2-aminoethylphosphonate ABC transporter, permease component): 1 of 4 genomes (Bcep18194_A6496)

Regulog: PhnR2 - Burkholderia
Biological process: 2-aminoethylphosphonate utilization
Effector: 2-aminoethylphosphonate
Regulator family: GntR/Others
